7,8-dihydroneopterin
Homo sapiens, Comparative Toxicogenomics Database, MeSH C000976

Effects on cell and tissue processes:
- [Ribavirin affects heterocycle metabolic process] which results in increased abundance of 7,8-dihydroneopterin, in Lung, Cell Line, Tumor (PMID 36529159)
